Organism: Homo sapiens
EC: 1.3.1.72
Location: Golgi apparatus membrane; Endoplasmic reticulum membrane; Single-pass membrane protein; Single-pass membrane protein
General function: Energy production and conversion
Specific function: Catalyzes the reduction of the delta-24 double bond of sterol intermediates. Protects cells from oxidative stress by reducing caspase 3 activity during apoptosis induced by oxidative stress. Also protects against amyloid-beta peptide-induced apoptosis.
Domains: FAD_binding_4 (PF01565)

Reactions
reaction R01457 (experimental data)
reaction R03689 (experimental data)
reaction R05703 (experimental data)
reaction R07488 (experimental data)
reaction R07493 (experimental data)
reaction R07498 (experimental data)
reaction R07499 (experimental data)
reaction R07507 (experimental data)

Associated metabolites
Lanosterol; 4,4-Dimethyl-5a-cholesta-8,24-dien-3-b-ol; 24,25-Dihydrolanosterol; 4,4-Dimethyl-5a-cholesta-8-en-3b-ol; Zymosterol intermediate 2; 5alpha-Cholest-8-en-3beta-ol; Lathosterol; 5alpha-Cholesta-7,24-dien-3beta-ol; 7-Dehydrodesmosterol; 7-Dehydrocholesterol; Desmosterol; Cholesterol; 24-Methylenecholesterol; Campesterol; Isofucosterol; beta-Sitosterol; Stigmasterol; FAD; NADP; NADPH; 5-alpha-Cholesta-7,24-dien-3-beta-ol; Hydrogen Ion

Pathways
Alendronate Action Pathway (SMP00095); Atorvastatin Action Pathway (SMP00131); Cerivastatin Action Pathway (SMP00111); CHILD Syndrome (SMP00387); cholesterol biosynthesis; Cholesteryl ester storage disease (SMP00508); Chondrodysplasia Punctata II, X Linked Dominant (CDPX2) (SMP00388); Desmosterolosis (SMP00386); Fluvastatin Action Pathway (SMP00119); Hyper-IgD syndrome (SMP00509); Hypercholesterolemia (SMP00209); Ibandronate Action Pathway (SMP00079); Lovastatin Action Pathway (SMP00099); Lysosomal Acid Lipase Deficiency (Wolman Disease) (SMP00319); Mevalonic aciduria (SMP00510); Pamidronate Action Pathway (SMP00117); Pravastatin Action Pathway (SMP00089); Risedronate Action Pathway (SMP00112); Rosuvastatin Action Pathway (SMP00092); Simvastatin Action Pathway (SMP00082); Smith-Lemli-Opitz Syndrome (SLOS) (SMP00389); Steroid biosynthesis (map00100); Steroid Biosynthesis (SMP00023); Wolman disease (SMP00511); Zoledronate Action Pathway (SMP00107)

Gene Ontology
Biological process: response to oxidative stress; negative regulation of cell proliferation; negative regulation of apoptotic process; skin development; cellular membrane organization; cell cycle arrest; negative regulation of cysteine-type endopeptidase activity involved in apoptotic process; protein localization; male genitalia development; amyloid precursor protein catabolic process; plasminogen activation; Ras protein signal transduction; regulation of neuron death; cholesterol biosynthetic process
Cellular component: endoplasmic reticulum membrane; cytosol; nucleus; Golgi membrane; cytoskeleton; integral to membrane
Function: catalytic activity; nucleoside binding; purine nucleoside binding; adenyl nucleotide binding; binding; fad or fadh2 binding; oxidoreductase activity
Molecular function: delta24-sterol reductase activity; peptide antigen binding; UDP-N-acetylmuramate dehydrogenase activity; flavin adenine dinucleotide binding; oxidoreductase activity, acting on the CH-CH group of donors, NAD or NADP as acceptor

References
PMID 15489334, PMID 17287340, PMID 7584026, PMID 11007892, PMID 11519011

Protein: Delta(24)-sterol reductase (gene DHCR24, UniProt Q15392, HMDBP01935, locus 1p32.3); also called 3-beta-hydroxysterol delta-24-reductase, Diminuto/dwarf1 homolog, Seladin-1, 24-dehydrocholesterol reductase